MNXR149134: exo-alpha-sialidase

Reaction: N-acetylneuraminate + GT1b = a ganglioside GQ1b (d18:1(4E)) + H2O
Not balanced or not checked.
EC numbers: 3.2.1.18 (exo-alpha-sialidase)

The same reaction in each source database:
- KEGG R05996: GT1b + N-Acetylneuraminate <=> GQ1b + H2O
